Organism: Homo sapiens
Source: HGNC, mainclass

Members (4):
1. MLH1, MLH3, PMS1, PMS2

Category: MutL homologs